A glycan

## Properties
* Mass: 3230
* Composition: (Gal)3 (GlcNAc)6 (LFuc)1 (Man)3 (Neu5Ac)3

The glycan described above: (Gal)3 (GlcNAc)6 (LFuc)1 (Man)3 (Neu5Ac)3
KEGG glycan G04262

## Cross-references
* CCSD
* GlyTouCan: G83423JP
* JCGGDB: JCGG-STR010821
